L-tryptophan biosynthesis in Methanocaldococcus jannaschii (strain ATCC 43067 / DSM 2661 / JAL-1 / JCM 10045 / NBRC 100440) (Methanococcus jannaschii)

Class: Amino-acid biosynthesis

Sub-pathway: L-tryptophan from chorismate
Step 1 of 5: Anthranilate synthase component 1, gene trpE (MJ1075), UniProt Q58475, EC 4.1.3.27
  chorismate + L-glutamine = anthranilate + pyruvate + L-glutamate + H(+) [RHEA:21732]
  Cofactors: Mg(2+)
  Regulation: Feedback inhibited by tryptophan.
  Function: Part of a heterotetrameric complex that catalyzes the two-step biosynthesis of anthranilate, an intermediate in the biosynthesis of L-tryptophan. In the first step, the glutamine-binding beta subunit (TrpG) of anthranilate synthase (AS) provides the glutamine amidotransferase activity which generates ammonia as a substrate that, along with chorismate, is used in the second step, catalyzed by the large alpha subunit of AS (TrpE) to produce anthranilate. In the absence of TrpG, TrpE can synthesize anthranilate directly from chorismate and high concentrations of ammonia (By similarity).
Step 1 of 5: Anthranilate synthase component 2, gene trpG (MJ0238), UniProt Q57690, EC 4.1.3.27
  chorismate + L-glutamine = anthranilate + pyruvate + L-glutamate + H(+) [RHEA:21732]
Step 2 of 5: Anthranilate phosphoribosyltransferase, gene trpD (MJ0234), UniProt Q57686, EC 2.4.2.18
  N-(5-phospho-beta-D-ribosyl)anthranilate + diphosphate = 5-phospho-alpha-D-ribose 1-diphosphate + anthranilate [RHEA:11768]
  Cofactors: Mg(2+)
  Evidence for the pathway: by sequence model
Step 3 of 5: N-(5'-phosphoribosyl)anthranilate isomerase, gene trpF (MJ0451), UniProt Q57893, EC 5.3.1.24
  N-(5-phospho-beta-D-ribosyl)anthranilate = 1-(2-carboxyphenylamino)-1-deoxy-D-ribulose 5-phosphate [RHEA:21540]
Step 4 of 5: Indole-3-glycerol phosphate synthase, gene trpC (MJ0918), UniProt Q58328, EC 4.1.1.48
  1-(2-carboxyphenylamino)-1-deoxy-D-ribulose 5-phosphate + H(+) = (1S,2R)-1-C-(indol-3-yl)glycerol 3-phosphate + CO2 + H2O [RHEA:23476]
Step 5 of 5: Tryptophan synthase alpha chain, gene trpA (MJ1038), UniProt Q60180, EC 4.2.1.20
  (1S,2R)-1-C-(indol-3-yl)glycerol 3-phosphate + L-serine = D-glyceraldehyde 3-phosphate + L-tryptophan + H2O [RHEA:10532]
  Function: The alpha subunit is responsible for the aldol cleavage of indoleglycerol phosphate to indole and glyceraldehyde 3-phosphate.
  Evidence for the pathway: by sequence model
Step 5 of 5: Tryptophan synthase beta chain, gene trpB (MJ1037), UniProt Q60179, EC 4.2.1.20
  (1S,2R)-1-C-(indol-3-yl)glycerol 3-phosphate + L-serine = D-glyceraldehyde 3-phosphate + L-tryptophan + H2O [RHEA:10532]
  Cofactors: pyridoxal 5'-phosphate
  Function: The beta subunit is responsible for the synthesis of L-tryptophan from indole and L-serine.
